Metabolic scheme relating 2H-enrichment in positions 5 and 6 of circulating glucose, UDP-glucose (UDPG), glucuronide and hepatic glycogen with the utilization of fructose and glucose from the test meal
Effects of Meal Fructose/Glucose Composition on Postprandial Glucose Appearance and Hepatic Glycogen Synthesis in Healthy Subjects. Cristina Barosa, et al. J Clin Med. 2021 Feb;10(4):596. PMC7915433, F1

Metabolic scheme relating 2H-enrichment in positions 5 and 6 of circulating glucose, UDP-glucose (UDPG), glucuronide and hepatic glycogen with the utilization of fructose and glucose from the test meal. On conversion of fructose to dihydroxyacetone phosphate (DHAP) and glyceraldehyde-3-phosphate (G-3-P), hydrogen exchange mediated by triose phosphate isomerase incorporates 2H from 2H2O into position 5 of glucose and glycogen pathway products, represented in red. In addition, a small amount of fructose may be converted to pyruvate via glycolysis before being incorporated into glucose and glycogen via gluconeogenesis. This possibility also holds for dietary glucose. Passage of these and other gluconeogenic precursors, including lactate and alanine, will generate glucose and glycogen pathway products enriched in both positions 5 and 6S (represented in grey). Glucose from the meal that is directly absorbed will not be enriched in position 5 or 6 nor will these positions become enriched during subsequent conversion to UDPG, glucuronide and glycogen via the direct pathway (represented in blue). Formation of glucuronide from UDPG results in the loss of the position 6 hydrogens, hence this metabolite informs enrichment of position 5 from all gluconeogenic precursors including fructose (represented in brown). Some metabolic intermediates have been omitted for clarity.
